2-amino-8-(4-(2-hydroxyethoxy)cyclohexyl)-6-(6-methoxypyridin-3-yl)-4-methylpyrido(2,3-d)pyrimidin-7(8H)-one
Homo sapiens, Comparative Toxicogenomics Database, MeSH C570662

2-amino-8-(4-(2-hydroxyethoxy)cyclohexyl)-6-(6-methoxypyridin-3-yl)-4-methylpyrido(2,3-d)pyrimidin-7(8H)-one results in decreased phosphorylation of protein:
- AKT1, AKT1S1, EIF4EBP1, RPS6 (PMID 24011934)
- STAT3 (PMID 23639247)

2-amino-8-(4-(2-hydroxyethoxy)cyclohexyl)-6-(6-methoxypyridin-3-yl)-4-methylpyrido(2,3-d)pyrimidin-7(8H)-one results in decreased expression of protein:
- CCND1, HIF1A, VEGFA (PMID 23639247)

2-amino-8-(4-(2-hydroxyethoxy)cyclohexyl)-6-(6-methoxypyridin-3-yl)-4-methylpyrido(2,3-d)pyrimidin-7(8H)-one results in increased expression of protein:
- CDKN1B, PTEN (PMID 23639247)

2-amino-8-(4-(2-hydroxyethoxy)cyclohexyl)-6-(6-methoxypyridin-3-yl)-4-methylpyrido(2,3-d)pyrimidin-7(8H)-one results in decreased secretion of protein:
- VEGFA (PMID 23639247)

2-amino-8-(4-(2-hydroxyethoxy)cyclohexyl)-6-(6-methoxypyridin-3-yl)-4-methylpyrido(2,3-d)pyrimidin-7(8H)-one results in decreased susceptibility to protein:
- VEGFA (PMID 23639247)

Interactions in context:
- BRAF protein affects the susceptibility to 2-amino-8-(4-(2-hydroxyethoxy)cyclohexyl)-6-(6-methoxypyridin-3-yl)-4-methylpyrido(2,3-d)pyrimidin-7(8H)-one (PMID 24011934)
- 2-amino-8-(4-(2-hydroxyethoxy)cyclohexyl)-6-(6-methoxypyridin-3-yl)-4-methylpyrido(2,3-d)pyrimidin-7(8H)-one results in increased cleavage of and results in increased activity of CASP3 protein (PMID 23639247)
- 2-amino-8-(4-(2-hydroxyethoxy)cyclohexyl)-6-(6-methoxypyridin-3-yl)-4-methylpyrido(2,3-d)pyrimidin-7(8H)-one results in increased cleavage of and results in increased activity of CASP9 protein (PMID 23639247)
- KRAS protein affects the susceptibility to 2-amino-8-(4-(2-hydroxyethoxy)cyclohexyl)-6-(6-methoxypyridin-3-yl)-4-methylpyrido(2,3-d)pyrimidin-7(8H)-one (PMID 24011934)
- MAPK1 protein modified form affects the susceptibility to 2-amino-8-(4-(2-hydroxyethoxy)cyclohexyl)-6-(6-methoxypyridin-3-yl)-4-methylpyrido(2,3-d)pyrimidin-7(8H)-one (PMID 24011934)
- MAPK3 protein modified form affects the susceptibility to 2-amino-8-(4-(2-hydroxyethoxy)cyclohexyl)-6-(6-methoxypyridin-3-yl)-4-methylpyrido(2,3-d)pyrimidin-7(8H)-one (PMID 24011934)
- 2-amino-8-(4-(2-hydroxyethoxy)cyclohexyl)-6-(6-methoxypyridin-3-yl)-4-methylpyrido(2,3-d)pyrimidin-7(8H)-one results in increased cleavage of and results in increased activity of PARP1 protein (PMID 23639247)
- 2-amino-8-(4-(2-hydroxyethoxy)cyclohexyl)-6-(6-methoxypyridin-3-yl)-4-methylpyrido(2,3-d)pyrimidin-7(8H)-one promotes the reaction [mirdametinib results in decreased phosphorylation of RPS6 protein] (PMID 24011934)
- RPS6 protein modified form affects the susceptibility to 2-amino-8-(4-(2-hydroxyethoxy)cyclohexyl)-6-(6-methoxypyridin-3-yl)-4-methylpyrido(2,3-d)pyrimidin-7(8H)-one (PMID 24011934)

Effects on cell and tissue processes:
- 2-amino-8-(4-(2-hydroxyethoxy)cyclohexyl)-6-(6-methoxypyridin-3-yl)-4-methylpyrido(2,3-d)pyrimidin-7(8H)-one results in increased activation of cysteine-type endopeptidase activity involved in apoptotic process, in Liver, Cell Line, Tumor (PMID 23639247)
- 2-amino-8-(4-(2-hydroxyethoxy)cyclohexyl)-6-(6-methoxypyridin-3-yl)-4-methylpyrido(2,3-d)pyrimidin-7(8H)-one results in increased activation of cysteine-type endopeptidase activity involved in apoptotic process, in Hep G2 Cells (PMID 23639247)
- [2-amino-8-(4-(2-hydroxyethoxy)cyclohexyl)-6-(6-methoxypyridin-3-yl)-4-methylpyrido(2,3-d)pyrimidin-7(8H)-one results in increased susceptibility to Vemurafenib] which results in increased apoptotic process, in Skin, Cell Line, Tumor (PMID 26790143)
- 2-amino-8-(4-(2-hydroxyethoxy)cyclohexyl)-6-(6-methoxypyridin-3-yl)-4-methylpyrido(2,3-d)pyrimidin-7(8H)-one results in increased cell death, in Ovary, Cell Line, Tumor (PMID 24011934)
- 2-amino-8-(4-(2-hydroxyethoxy)cyclohexyl)-6-(6-methoxypyridin-3-yl)-4-methylpyrido(2,3-d)pyrimidin-7(8H)-one results in decreased cell population proliferation, in Ovary, Cell Line, Tumor (PMID 24011934)
- [2-amino-8-(4-(2-hydroxyethoxy)cyclohexyl)-6-(6-methoxypyridin-3-yl)-4-methylpyrido(2,3-d)pyrimidin-7(8H)-one results in increased susceptibility to Vemurafenib] which results in decreased cell population proliferation, in Skin, Cell Line, Tumor (PMID 26790143)
- mirdametinib promotes the reaction [2-amino-8-(4-(2-hydroxyethoxy)cyclohexyl)-6-(6-methoxypyridin-3-yl)-4-methylpyrido(2,3-d)pyrimidin-7(8H)-one results in decreased cell population proliferation], in Ovary, Cell Line, Tumor (PMID 24011934)
- 2-amino-8-(4-(2-hydroxyethoxy)cyclohexyl)-6-(6-methoxypyridin-3-yl)-4-methylpyrido(2,3-d)pyrimidin-7(8H)-one results in decreased cellular metabolic process, in Epithelium, Cell Line, Tumor (PMID 28960945)
- 2-amino-8-(4-(2-hydroxyethoxy)cyclohexyl)-6-(6-methoxypyridin-3-yl)-4-methylpyrido(2,3-d)pyrimidin-7(8H)-one affects negative regulation of angiogenesis, in Human Umbilical Vein Endothelial Cells, Cells, Cultured (PMID 23639247)
- 2-amino-8-(4-(2-hydroxyethoxy)cyclohexyl)-6-(6-methoxypyridin-3-yl)-4-methylpyrido(2,3-d)pyrimidin-7(8H)-one affects negative regulation of angiogenesis, in Hep G2 Cells (PMID 23639247)
- 2-amino-8-(4-(2-hydroxyethoxy)cyclohexyl)-6-(6-methoxypyridin-3-yl)-4-methylpyrido(2,3-d)pyrimidin-7(8H)-one affects negative regulation of cell migration, in Human Umbilical Vein Endothelial Cells, Cells, Cultured (PMID 23639247)
- 2-amino-8-(4-(2-hydroxyethoxy)cyclohexyl)-6-(6-methoxypyridin-3-yl)-4-methylpyrido(2,3-d)pyrimidin-7(8H)-one affects negative regulation of cell population proliferation, in Hep G2 Cells (PMID 23639247)
- 2-amino-8-(4-(2-hydroxyethoxy)cyclohexyl)-6-(6-methoxypyridin-3-yl)-4-methylpyrido(2,3-d)pyrimidin-7(8H)-one affects negative regulation of cell population proliferation, in Liver, Cell Line, Tumor (PMID 23639247)
- 2-amino-8-(4-(2-hydroxyethoxy)cyclohexyl)-6-(6-methoxypyridin-3-yl)-4-methylpyrido(2,3-d)pyrimidin-7(8H)-one affects negative regulation of cellular response to vascular endothelial growth factor stimulus, in Human Umbilical Vein Endothelial Cells, Cells, Cultured (PMID 23639247)
- 2-amino-8-(4-(2-hydroxyethoxy)cyclohexyl)-6-(6-methoxypyridin-3-yl)-4-methylpyrido(2,3-d)pyrimidin-7(8H)-one affects negative regulation of phosphatidylinositol 3-kinase activity, in Liver, Cell Line, Tumor (PMID 23639247)
- 2-amino-8-(4-(2-hydroxyethoxy)cyclohexyl)-6-(6-methoxypyridin-3-yl)-4-methylpyrido(2,3-d)pyrimidin-7(8H)-one affects negative regulation of phosphatidylinositol 3-kinase activity, in Hep G2 Cells (PMID 23639247)
- 2-amino-8-(4-(2-hydroxyethoxy)cyclohexyl)-6-(6-methoxypyridin-3-yl)-4-methylpyrido(2,3-d)pyrimidin-7(8H)-one affects negative regulation of tyrosine phosphorylation of STAT protein, in Human Umbilical Vein Endothelial Cells, Cells, Cultured (PMID 23639247)
- 2-amino-8-(4-(2-hydroxyethoxy)cyclohexyl)-6-(6-methoxypyridin-3-yl)-4-methylpyrido(2,3-d)pyrimidin-7(8H)-one affects positive regulation of apoptotic process, in Liver, Cell Line, Tumor (PMID 23639247)
- 2-amino-8-(4-(2-hydroxyethoxy)cyclohexyl)-6-(6-methoxypyridin-3-yl)-4-methylpyrido(2,3-d)pyrimidin-7(8H)-one affects positive regulation of apoptotic process, in Hep G2 Cells (PMID 23639247)
- benzoylcarbonyl-aspartyl-glutamyl-valyl-aspartyl-fluoromethyl ketone inhibits the reaction [2-amino-8-(4-(2-hydroxyethoxy)cyclohexyl)-6-(6-methoxypyridin-3-yl)-4-methylpyrido(2,3-d)pyrimidin-7(8H)-one affects positive regulation of apoptotic process], in Liver, Cell Line, Tumor (PMID 23639247)
- benzoylcarbonyl-aspartyl-glutamyl-valyl-aspartyl-fluoromethyl ketone inhibits the reaction [2-amino-8-(4-(2-hydroxyethoxy)cyclohexyl)-6-(6-methoxypyridin-3-yl)-4-methylpyrido(2,3-d)pyrimidin-7(8H)-one affects positive regulation of apoptotic process], in Hep G2 Cells (PMID 23639247)
- 2-amino-8-(4-(2-hydroxyethoxy)cyclohexyl)-6-(6-methoxypyridin-3-yl)-4-methylpyrido(2,3-d)pyrimidin-7(8H)-one affects positive regulation of intrinsic apoptotic signaling pathway, in Liver, Cell Line, Tumor (PMID 23639247)
- 2-amino-8-(4-(2-hydroxyethoxy)cyclohexyl)-6-(6-methoxypyridin-3-yl)-4-methylpyrido(2,3-d)pyrimidin-7(8H)-one affects positive regulation of intrinsic apoptotic signaling pathway, in Hep G2 Cells (PMID 23639247)
- 2-amino-8-(4-(2-hydroxyethoxy)cyclohexyl)-6-(6-methoxypyridin-3-yl)-4-methylpyrido(2,3-d)pyrimidin-7(8H)-one affects regulation of cell cycle, in Liver, Cell Line, Tumor (PMID 23639247)
- 2-amino-8-(4-(2-hydroxyethoxy)cyclohexyl)-6-(6-methoxypyridin-3-yl)-4-methylpyrido(2,3-d)pyrimidin-7(8H)-one affects regulation of cell cycle, in Hep G2 Cells (PMID 23639247)
- 2-amino-8-(4-(2-hydroxyethoxy)cyclohexyl)-6-(6-methoxypyridin-3-yl)-4-methylpyrido(2,3-d)pyrimidin-7(8H)-one affects regulation of cell cycle, in Human Umbilical Vein Endothelial Cells, Cells, Cultured (PMID 23639247)
- 2-amino-8-(4-(2-hydroxyethoxy)cyclohexyl)-6-(6-methoxypyridin-3-yl)-4-methylpyrido(2,3-d)pyrimidin-7(8H)-one results in decreased tube formation, in Human Umbilical Vein Endothelial Cells, Cells, Cultured (PMID 23639247)
